Caption: Reconstructed pathway consisting of observation target metabolites.
Paper: Mathematical Model for Small Size Time Series Data of Bacterial Secondary Metabolic Pathways. Daisuke Tominaga, et al. Bioinform Biol Insights. 2018;12:1177932218775076. PMC5958428, F2
Pathway figure: Reconstructed pathway consisting of observation target metabolites
